microRNA: mmu-miR-3081-3p
Species: Mus musculus
Database: miRTarBase
Content: experimentally tested microRNA to target interactions; genes are those of the organism named

Weak evidence from HITS-CLIP, PMID 19536157 (1):
Chst15

Weak evidence from HITS-CLIP, PMID 21258322 (3):
Dennd5b, Prdm2, Pla2g7

Weak evidence from HITS-CLIP, PMID 23597149 (1):
- Cd4 (CD4 antigen)
